SERGEF (Homo sapiens): relations recorded in Comparative Toxicogenomics Database
Pathway Commons computed the links between genes from records about chemicals. Many just mean that two genes share a chemical or a treatment in the cited papers.

SERGEF has its expression controlled by NOG [PMID 27188386].
SERGEF is affected by (+)-catechin [PMID 24763279]; 17beta-estradiol [PMID 31614463]; 2,3,7,8-tetrachlorodibenzodioxine [PMID 19933214, 20106945, 21632981, 33387578]; Arsenic [PMID 25304211]; Arsenic Trioxide [PMID 29633893]; CGP 52608 [PMID 28238834]; aflatoxin B1 [PMID 19770486, 21641981, 27153756, 30157460]; all-trans-retinoic acid [PMID 23724009]; aristolochic acid A [PMID 33212167]; benzo[a]pyrene [PMID 19770486, 20064835, 21715664, 27901495, 32234424]; bisphenol A [PMID 25181051, 29275510, 33221593]; copper(II) sulfate [PMID 19549813]; dicrotophos [PMID 28302478]; dorsomorphin [PMID 27188386]; formaldehyde [PMID 23649840]; hydrogen peroxide [PMID 20044591]; paracetamol [PMID 22230336]; silicon dioxide [PMID 25895662]; sodium arsenite [PMID 25879800]; temozolomide [PMID 31758290]; trichostatin A [PMID 26272509, 27188386]; tris(2-butoxyethyl) phosphate [PMID 29024780]; valproic acid [PMID 29154799].
SERGEF is in a complex with RORA.